Ppp2cb (MGI:MGI:1321161)
GO-CAM causal activity model. Organism: Mus musculus.

Annotated activities:
- Ppp2cb acts causally upstream of or within response to hydrogen peroxide [mutant phenotype: PMID 16717086]
- Ppp2cb acts causally upstream of or within apoptotic mitochondrial changes [mutant phenotype: PMID 16717086]
- Ppp2cb acts causally upstream of or within response to endoplasmic reticulum stress [mutant phenotype: PMID 16717086]
- Ppp2cb acts causally upstream of or within response to antibiotic [mutant phenotype: PMID 16717086]
- Ppp2cb acts causally upstream of or within proteasome-mediated ubiquitin-dependent protein catabolic process [mutant phenotype: PMID 16717086]
- Ppp2cb acts causally upstream of or within regulation of gene expression (occurs in fibroblast) [mutant phenotype: PMID 16717086]
- Ppp2cb has protein binding; input Bcl2; occurs in brain [physical interaction: PMID 16717086]
- Ppp2cb has protein binding; input Nr3c1 [physical interaction: PMID 12885400]
- Ppp2cb has protein binding; input Nr1i3 [physical interaction: PMID 12885400]
Other statements:
- Ppp2cb (located in cytoplasm) [direct assay: PMID 10781942]
- Ppp2cb (located in nucleus) [author statement supported by traceable reference: PMID 10781942]
- Ppp2cb (part of protein phosphatase type 2A complex (part of brain)) [direct assay: PMID 16717086]